Members of the vertebrate contactin and amyloid precursor protein families interact through a conserved interface.
Source: Biofactoid, through Pathway Commons. Organism: Homo sapiens.
Pathway Commons derived these pairs by rule from the database's reactions. Any PMIDs belong to those reactions, and may not test the pair.

Network:
- APLP1 interacts with CNTN3, CNTN4, CNTN5 [PMID 18272596].
- APLP2 interacts with CNTN4, CNTN5.
- APP interacts with CNTN3, CNTN4 [PMID 18272596]; CNTN5.

Genes (6): APLP1, APLP2, APP, CNTN3, CNTN4, CNTN5